ATF6: pathway-derived functional interactions
Reactome functional interaction network. Organism: Homo sapiens.

ATF6 acts on [expression control, same complex] HSPA5.
ATF6 acts on [expression control] XBP1.
ATF6 is acted on by [activation] MAPK11, MAPK14.
ATF6 is acted on by [catalysis] MBTPS1, MBTPS2.
ATF6 is acted on by [expression control] FOXA1, FOXA2.
ATF6 is functionally linked, without direction, to [same complex, shared input] IFI6.
ATF6 is functionally linked, without direction, to [same reaction] ATF4, NFYA, NFYB, NFYC.